glycolysis II (from fructose 6-phosphate) (part 2 of 2)

Organisms with evidence: Streptococcus mutans, Escherichia coli, Glycine max, Zea mays, Arabidopsis thaliana
Source: PlantCyc 17.0

Reaction steps (part 2 of 2):
5. D-glyceraldehyde 3-phosphate + phosphate + NAD+ <=> H+ + 3-phospho-D-glyceroyl phosphate + NADH (EC 1.2.1.12; GAPOXNPHOSPHN-RXN)
   enzyme: NAD-dependent glyceraldehyde-3-phosphate dehydrogenase [Glycine max], gene not recorded; inhibited by NADH (competitive), 2,3-diphospho-D-glycerate (competitive); evidence: PMID 8031116. Note: Glyceraldehyde-3-phosphate dehydrogenase (GAPDH), isolated from the cytosolic fraction of Glycine max root nodules catalyzes the conversion of glyceraldehyde-3-phosphate to 1,3-diphosphate-glycerate. Like other cytosolic GAPDH it is NAD-dependent (plastidic GAPDH are NADP-dependent). GAPDH is very labile at 25°C with the half-life of activity of less than 1 min at pH 8.5 and approximately 20 min at pH 7.4. The half-life of the enzyme was substantially increased at both pH in the presence of NAD+ and Pi. The Km at the optimum pH of 8.8 was assessed at 240 μM; at physiological pH of 7.4 the Km was 74 μM.
   enzyme: glyceraldehyde-3-phosphate dehydrogenase [Arabidopsis thaliana], encoded by GapCp-1 (AT1G79530), GapCp-2 (AT1G16300); located in plastid; evidence: PMID 19675149. Note: Glycolytic glyceraldehyde-3-phosphate dehydrogenase (GAPDH) catalyzes the conversion of glyceraldehyde-3-phosphate to 1,3-bisphosphoglycerate with concomitant reduction of NAD+ to NADH. Among the seven GAPDH genes in the Arabidopsis genome, two are plastidic, GAPCp1 (At1g79530) and GAPCp2 (At1g16300). In GAPCp1 and GAPCp2 double mutants, the NAD+-dependent GAPDH activity was reduced for about 25% in plastid-enriched fractions, when compared to controls. The double mutant plants had arrested root development, a phenotype could be reversed by serine supplementation in the growth medium. It suggests that the in vivo function of the plastidic GAPDH genes is to supply the 3-phosphoglycerate substrate to the phosphorylated pathway of serine biosynthesis in the plastid.
   enzyme: NAD-dependent glyceraldehyde-3-phosphate dehydrogenase [Pinus sylvestris], encoded by GapCp1; evidence: PMID 7811973. Note: Recombinant glyceraldehyde-3-phosphate dehydrogenase (GAPDH), encoded by the Pinus sylvestris GapCp gene, catalyzes the conversion of glyceraldehyde-3-phosphate (GA3P) to 1,3-diphosphate-glycerate when expressed in E. coli. Unlike most plastidic GAPDHs it is NAD-dependent (plastidic GAPDH are usually thought to be NADP-dependent). No activity was detected in the presence of either NADP+ or NADPH.
   enzyme: glyceraldehyde-3-phosphate dehydrogenase [Arabidopsis thaliana], encoded by AT3G26650; located in chloroplast; evidence: PMID 16258009. Note: The Arabidopsis thaliana gene GalA-1 encoding a glyceraldehyde 3-phosphate dehydrogenase (GAPDH) GapA was expressed in E. coli, purified as monomers. In vitro reconstitution on the GAPDH complex showed that GalA forms a tetramer of apparent mass of 120 kDa in the presence of NAD or NADP. However, activity is higher in the presence of NADP. The protein is redoc insensitive when treated with thioredoxins but was found to be inactivated by oxidized dithiothreitol and other oxidants, including hydrogen peroxide. This inactivation could not be reverted with reductants and depends on the irreversible oxidation of Cys-149. To date it is not known whether GapA-1 and GapA-2 form homo- or hetero-tetramers in vivo.
   enzyme: glyceraldehyde 3-phosphate dehydrogenase [Solanum tuberosum], encoded by GAPC; evidence: PMID 16798850. Note: Transgenic potato plants (Solanum tuberosum cv. Solara) expressing an antisense of the GAPDH-encoding gene GAPC were shown to have a strong reduction in phosphorylating glyceraldehyde 3-phosphate dehydrogenase activity with little impact on leaf and tuber metabolism with the exception of metabolites intimately associated with the reaction..
   follows step 3
6. 3-phospho-D-glyceroyl phosphate + ADP <=> 3-phospho-D-glycerate + ATP (EC 2.7.2.3; PHOSGLYPHOS-RXN)
   enzyme: 3-phosphoglycerate kinase [Spinacia oleracea], gene not recorded; inhibited by ATP. Note: A protein with 3-phoshoglycerate kinase activity was purified from a crude extract of spinach (Spinacea oleracea L.). In fact two isoforms of the protein were identified through this procedure: one is chloroplastic (this protein), the other cytosolic (see cytosolic 3-phosphoglycerate kinase). The chloroplastic protein was also purified from isolated chloroplasts, allowing the exact determination of the identity of each crude extract-purified isoform. The chloroplastic protein has a molecular weight of 39 kDa by size exclusion chromatography (41 kDa on SDS-PAGE). The protein is monomeric. Its pH optimum is at 7.5 with a strong drop of activity at higher and lower pH values.
   enzyme: 3-phosphoglycerate kinase [Spinacia oleracea], gene not recorded; inhibited by ATP. Note: A protein with 3-phoshoglycerate kinase activity was purified from a crude extract of spinach (Spinacea oleracea L.). In fact two isoforms of the protein were identified through this procedure: one is cytosolic (this protein), the other chloroplastic (see plastidic 3-phosphoglycerate kinase). The chloroplastic protein was also purified from isolated chloroplasts, allowing the exact determination of the identity of each crude extract-purified isoform. The cytosolic protein has a molecular weight of 39 kDa by size exclusion chromatography (40.7 kDa on SDS-PAGE). The protein is monomeric. Its pH optimum is at 7.5 with a strong drop of activity at higher and lower pH values.
7. 3-phospho-D-glycerate <=> 2-phospho-D-glycerate (EC 5.4.2.11; RXN-15513)
   no enzyme is linked to this step in the database
8. 3-phospho-D-glycerate <=> 2-phospho-D-glycerate (EC 5.4.2.12; 3PGAREARR-RXN)
   enzyme: phosphoglycerate mutase [Zea mays], encoded by PGAM-i; evidence: PMID 2480892. Note: The phosphoglycerate mutase isolated from maize was shown to catalyze the interconversion of glycerate-3-phosphate and glycerate-2-phosphate in a 2,3-biphosphoglycerate-independent fashion. Unlike yeast and human phosphoglycerate mutases which appear to be tetrameric, the maize isomer is monomeric.
   enzyme: phosphoglycerate mutase [Ricinus communis], gene not recorded; located in plastid; evidence: PMID 3004361. Note: Two enzymes with phosphoglycomutase activity were isolated from the endosperm of Ricinus communis (Castor oil plants) seeds harvested 30 to 40 days after anthesis; one plastidic, the other cytosolic. The plastidic protein (this protein) was purified to a specific activity of 83.8 μmol.min^-1.mgprotein-1. The purified enzyme could be kept at -20°C in 10 mM K-phosphate containing 20-25% glycerol for at least one month without any loss of activity. However, at pH values lower than 6.8, activity decreases rapidly, and at pH 5.5 the enzyme is completely inactivated after 8h at 4°C. By contrast, when the enzyme is kept at pH 11.0 for 24h at 4°C, only 15% of activity is lost. A 50% decrease in activity was determined after 50 min at 50°C and 8 min at 60°C (the enzyme was not protected from inactivation by 3-phospho-D-glycerate, 2-phospho-D-glycerate, 2,3-diphospho-D-glycerate or phosphate). A variety of metabolic effectors (listed in ) were tested to determine their influence on the enzyme activity. None of them had any effect on the enzyme. Moreover, no divalent cations were required for activity.
   enzyme: phosphoglycerate mutase [Ricinus communis], gene not recorded; evidence: PMID 3004361. Note: Two enzymes with phosphoglycomutase activity were isolated from the endosperm of Ricinus communis (Castor oil plants) seeds harvested 30 to 40 days after anthesis; one plastidic, the other cytosolic. The cytosolic protein (this protein) was partially purified to a specific activity of 622.5 μmol.min^-1.mgprotein-1. The purified enzyme could be kept at -20°C in 10 mM K-phosphate containing 20-25% glycerol for at least one month without any loss of activity. However, at pH values lower than 6.8, activity decreases rapidly, and at pH 5.5 the enzyme is completely inactivated after 8h at 4°C. By contrast, when the enzyme is kept at pH 11.0 for 24h at 4°C, only 15% of activity is lost. A 50% decrease in activity was determined after 125 min at 50°C and 25 min at 60°C (the enzyme was not protected from inactivation by 3-phospho-D-glycerate, 2-phospho-D-glycerate, 2,3-diphospho-D-glycerate or phosphate). A variety of metabolic effectors (listed in ) were tested to determine their influence on the enzyme activity. None of them had any effect on the enzyme. Moreover, no divalent cations were required for activity.
   follows step 6
9. 2-phospho-D-glycerate <=> phosphoenolpyruvate + H2O (EC 4.2.1.11; 2PGADEHYDRAT-RXN)
   enzyme: enolase [Arabidopsis thaliana], encoded by AT2G36530; evidence: PMID 12032082. Note: An Arabidopsis thaliana mutant (los2) was characterized, which exhibits a wilting phenotype under cold and light growth conditions (no phenotype was observed under dark cold or normal growth conditions). The point mutation was identified in the LOS gene which was predicted to encode a protein with enolase (phosphopyruvate hydratase) activity. The gene was heterologously expressed in E. coli where its function was confirmed. Expression of the los2 mutant gene produced a protein with a significantly reduced activity at 22°C. Tissue extracts of the mutant Arabidopsis plants also had a significantly lower enolase activity at 22°C.
   enzyme: enolase [Ricinus communis], gene not recorded; activated by Mg2+; inhibited by 2-phosphoglycolate (competitive), pyrophosphate (competitive), Ni2+ (competitive), fluoride, Ca2+ (noncompetitive); evidence: PMID 6486806. Note: Enolases catalyze the freely reversible interconversion between 2-phosphoglycerate (2PGA) and phosphoenolpyruvate (PEP). This enolase has an absolute requirement for divalent metal ions (Mg2+ displaying the highest activity increase; Km value of 1.4 mM). Another enolase was isolated from spinach chloroplasts. Both enolases share identical pH optima of 7.5 in the direction of PEP formation but have distinct optima for the reverse reaction of 2PGA formation: 7.8 for the cytosolic isozyme and 6.0 for the plastidic isozyme. A Ki value of 0.4 mM was determined for the competitive inhibitor 2-phosphoglycolate.
   enzyme: enolase [Hevea brasiliensis], encoded by ENO1; evidence: PMID 11106410. Note: A gene encoding a protein with enolase activity was isolated from fresh latex of Hevea brasiliensis (rubber tree clone RRIM 600) using degenerate primers designed using conserved regions of several plant enolases. The gene was recombinantly expressed in E. coli. The recombinant protein was purified and assessed for activity, which was shown to be that of an enolase with a specific activity of 22 U.mg^-1 protein. It was shown that this protein has allergenic properties: 14.5% of patients with a latex allergy possessed IgEs binding to the enolase.
   enzyme: phosphopyruvate hydratase [Arabidopsis thaliana], encoded by AT1G74030; located in plastid
   enzyme: enolase [Ricinus communis], gene not recorded; activated by Mg2+; inhibited by pyrophosphate (competitive), Ca2+ (competitive), fluoride, Ni2+ (competitive), 2-phosphoglycolate (competitive); evidence: PMID 6486806. Note: Enolases catalyze the freely reversible interconversion between 2-phosphoglycerate (2PGA) and phosphoenolpyruvate (PEP). This enolase has an absolute requirement for divalent metal ions (Mg2+ displaying the highest activity increase; Km value of 1.4 mM). Another enolase was isolated from spinach cytosol. Both enolases share identical pH optima of 7.5 in the direction of PEP formation but have distinct optima for the reverse reaction of 2PGA formation: 6.0 for the plastidic isozyme and 7.8 for the cytosolic isozyme. A Ki value of 0.8 mM was determined for the competitive inhibitor 2-phosphoglycolate. Although the enzyme is able to work in a reversible fashion, the acidic pH optimum in the reverse direction (PEP formation) and the relatively high PEP Km would combine to render the plastid enolase effectively irreversible in vivo, perhaps contributing to the unidirectionality of the carbon flow.
   follows step 7
10. H+ + phosphoenolpyruvate + ADP => pyruvate + ATP (EC 2.7.1.40; PEPDEPHOS-RXN)
   enzyme: pyruvate kinase [Brassica napus], gene not recorded; activated by D-gluconate 6-phosphate (allosteric); inhibited by oxalate, 2-oxoglutarate, citrate; located in plastid; evidence: PMID 11913971. Note: Pyruvate kinase is an important regulatory enzyme of glycolysis that catalyzes the irreversible phosphorylation of ADP at the expense of phosphoenolpyruvate (PEP), yielding pyruvate and ATP. Although pyruvate kinase is located in the cytosol of eukaryotic cells, it is also known to exist in the plastids of vascular plants and green algae. In plants, pyruvate kinase is thought to be a primary regulator of glycotytic flux to pyruvate. The plastidic (leucoplast) pyruvate kinase purified from Brassica napus has a specific activity of 28 μmol PEP utilized/min/mg protein. This heterohexameric (α and β subunits) protein has the interesting kinetic feature of being activated by 6-P gluconate, the product of the first committed step of the oxidative pentose-P pathway, an essential generator of reducing power (NADPH).
   enzyme: pyruvate kinase [Brassica napus], gene not recorded; activated by L-aspartate (allosteric); inhibited by rutin, L-glutamate (allosteric), quercetin, oxalate; evidence: PMID 10880971. Note: Pyruvate kinase is an important regulatory enzyme of glycolysis that catalyzes the irreversible phosphorylation of ADP at the expense of phosphoenolpyruvate (PEP), yielding pyruvate and ATP. Although pyruvate kinase is located in the cytosol of eukaryotic cells, it is also known to exist in the plastids of vascular plants and green algae. In plants, pyruvate kinase is thought to be a primary regulator of glycotytic flux to pyruvate. The cytosolic pyruvate kinase (PKc) purified from Brassica napus has a specific activity of 51 μmol PEP utilized/min/mg protein. This homotetrameric protein exhibits a broad pH profile centered at about 6.8 although increased catalytic efficiency for PEP and inhibitor sensitivity is reported at pH 7.4. It also displays an absolute dependence for both K+ and Mg2+ and a nonabsolute specificity for ADP, with good use of alternative purine and pyrimidine nucleotide diphosphates (particularly UDP). Notably, L-glutamate is an effective inhibitor whilst L-aspartate acts as activator for PKc. Oxalate, which shares a close structural similarity with the enolate form of pyruvate, was also shown to act as potent inhibitor of PKc.
   enzyme: pyruvate kinase [Brassica rapa], gene not recorded; activated by L-aspartate, CMP (allosteric), UDP (allosteric), GDP, L-tryptophan, 3-phospho-D-glycerate, GMP, AMP, phosphate; inhibited by ATP (noncompetitive), Ca2+, ATP (competitive), Ni2+, oxalate (competitive), oxalate (noncompetitive), citrate, fumarate; located in leucoplast; evidence: PMID 10412228. Note: An enzyme with plastidic pyruvate kinase activity was isolated from leucoplast of developing seeds of Brassica rapa. The enzyme has a molecular mass of 266 kDa, comparable to that of the enzyme isolated from germinating Ricinus communis endosperm. Although the enzyme is most probably a complex, its exact structure was not determined. The enzyme was shown to have a strict requirement for both the divalent ion Mg2+ and the univalent ion K+. No possible substitutes were identified. The enzyme has a broad optimum pH spectrum between 6.8-7.8. ATP and oxalate were two strong inhibitors which are both competitive with respect to PEP and non-competitive with respect to ADP. A number of other inhibitors as well as activators were identified in this study.
   enzyme: pyruvate kinase [Arabidopsis thaliana], encoded by AT1G32440; located in chloroplast stroma; evidence: PMID 17557808, 17892448. Note: The Arabidopsis genome has 14 predicted pyruvate kinase genes. Three were experimentally shown located in the chloroplast and have pyruvate enzyme activities. One encodes the alpha subunit (PKp1, or PKp-alpha), two for the beta subunit (PKp2 and PKp3, or PKp-beta1 and PKp-beta2, respectively). The native enzyme is a hetero-octamer, in a composition of 4alpha4beta. Both alpha and beta subunits are required for enzyme activity. The alphabeta1 composition is more active. Its Vmax is 2-fold higher than that of the alphabeta2 enzyme. The alphabeta1 enzyme also has a lower Km for PEP and ADP, lower sensitivity to activator and inhibitor, and ability to use other NDPs more efficiently. The alphabeta2 enzyme is less active and more susceptible to metabolite-state regulation. It is not clear of what special roles the alphabeta2 enzyme plays.
   enzyme: pyruvate kinase [Musa acuminata], gene not recorded; inhibited by L-glutamate (allosteric), ATP (allosteric), β-D-fructofuranose 1,6-bisphosphate; evidence: PMID 11104698. Note: An enzyme with cytosolic pyruvate kinase activity was isolated from the pulp of peeled banana (Musa acuminata) fruits. The enzyme was purified 543-fold to a final specific activity of 59.7 units/mg. The purified enzyme is relatively heat-stable because it retained 92% of its activity following 5 min of inculation at 55°C. The protein cross-reacts strongly to antibodies raised against the Brassica napus PKc enzyme whereas no cross-reaction is observed using Ricinus communis PKp-raised antibodies. The enzyme display a broad profile of optimum pH centered around 6.9. Moreover, it shows an absolute requirement for both a univalent and a divalent cation such as the K+/Mg2+ or NH4+/Mn2+ pairs (although the latter pair has a lower catalytic efficiency than with the former). Unlike Ricinus communis PKc, this enzyme did not show any substrate inhibition by ADP. A large number of potential inhibitors were assayed at both pH 6.9 and 7.5. L-Glutamate and MgATP were the two most effective inhibitors. Fructose 1,6-bisphosphate also led to a relative decrease in activity. Note: Although this enzyme is referred to as 'cytosolic' by the authors, this statement was not experimentally verified in the publication other than through recognition by antibodies raised against the plastidic or cytosolic pyruvate kinases of other plant species. An enzyme with cytosolic pyruvate kinase activity was isolated from the pulp of peeled banana (Musa acuminata) fruits. The enzyme was purified 543-fold to a final specific activity of 59.7 units/mg. The purified enzyme is relatively heat-stable because it retained 92% of its activity following 5 min of inculation at 55°C. The protein cross-reacts strongly to antibodies raised against the Brassica napus PKc enzyme whereas no cross-reaction is observed using Ricinus communis PKp-raised antibodies. The enzyme display a broad profile of optimum pH centered around 6.9. Moreover, it shows an absolute requirement for both a univalent and a divalent cation such as the K+/Mg2+ or NH4+/Mn2+ pairs (although the latter pair has a lower catalytic efficiency than with the former). Unlike Ricinus communis PKc, this enzyme did not show any substrate inhibition by ADP. A large number of potential inhibitors were assayed at both pH 6.9 and 7.5. L-Glutamate and MgATP were the two most effective inhibitors. Fructose 1,6-bisphosphate also led to a relative decrease in activity. Note: Although this enzyme is referred to as 'cytosolic' by the authors, this statement was not experimentally verified in the publication other than through recognition by antibodies raised against the plastidic or cytosolic pyruvate kinases of other plant species. An enzyme with cytosolic pyruvate kinase activity was isolated from the pulp of peeled banana (Musa acuminata) fruits. The enzyme was purified 543-fold to a final specific activity of 59.7 units/mg. The purified enzyme is relatively heat-stable because it retained 92% of its activity following 5 min of inculation at 55°C. The protein cross-reacts strongly to antibodies raised against the Brassica napus PKc enzyme whereas no cross-reaction is observed using Ricinus communis PKp-raised antibodies. The enzyme display a broad profile of optimum pH centered around 6.9. Moreover, it shows an absolute requirement for both a univalent and a divalent cation such as the K+/Mg2+ or NH4+/Mn2+ pairs (although the latter pair has a lower catalytic efficiency than with the former). Unlike Ricinus communis PKc, this enzyme did not show any substrate inhibition by ADP. A large number of potential inhibitors were assayed at both pH 6.9 and 7.5. L-Glutamate and MgATP were the two most effective inhibitors. Fructose 1,6-bisphosphate also led to a relative decrease in activity. Note: Although this enzyme is referred to as 'cytosolic' by the authors, this statement was not experimentally verified in the publication other than through recognition by antibodies raised against the plastidic or cytosolic pyruvate kinases of other plant species.
   enzyme: pyruvate kinase [Arabidopsis thaliana], gene not recorded; located in chloroplast stroma; evidence: PMID 17892448, 17557808. Note: The Arabidopsis genome has 14 predicted pyruvate kinase genes. Three were experimentally shown located in the chloroplast and have pyruvate enzyme activities. One encodes the alpha subunit (PKp1, or PKp-alpha), two for the beta subunit (PKp2 and PKp3, or PKp-beta1 and PKp-beta2, respectively). The native enzyme is a hetero-octamer, in a composition of 4alpha4beta. Both alpha and beta subunits are required for enzyme activity. The alphabeta1 composition is more active. Its Vmax is 2-fold higher than that of the alphabeta2 enzyme. The alphabeta1 enzyme also has a lower Km for PEP and ADP, lower sensitivity to activator and inhibitor, and ability to use other NDPs more efficiently. The alphabeta2 enzyme is less active and more susceptible to metabolite-state regulation. It is not clear of what special roles the alphabeta2 enzyme plays.
   follows step 11
11. H2O + pyruvate + ATP <=> 2 H+ + phosphate + phosphoenolpyruvate + AMP (EC 2.7.9.2; PEPSYNTH-RXN)
   no enzyme is linked to this step in the database

Genes (19): FINS1, HCEF1, AT4G32840, AT5G56630, AT5G61580, AT4G26270, AT4G29220, AT3G55440, AT2G21170, GapCp-1, GapCp1, GapCp-2, AT3G26650, GAPC, PGAM-i, AT2G36530, ENO1, AT1G74030, AT1G32440
